MNXR140097: L-gulonolactone oxidase

Reaction: L-gulono-1,4-lactone + O2 = L-xylo-hex-3-ulonolactone + H2O2
Mass and charge balanced.
Compounds:
- L-gulono-1,4-lactone (MNXM1105120; chebi:17587), C6H10O6, charge 0, SMILES O=C1O[C@H]([C@@H](O)CO)[C@H](O)[C@@H]1O
- O2 (MNXM735438; chebi:15379), O2, charge 0, SMILES O=O
- L-xylo-hex-3-ulonolactone (MNXM722763; chebi:28745), C6H8O6, charge 0, SMILES O=C1O[C@H]([C@@H](O)CO)C(=O)[C@@H]1O
- H2O2 (MNXM732620; chebi:16240), H2O2, charge 0, SMILES [H]OO[H]

The same reaction in each source database:
- MetaCyc L-GULONOLACTONE-OXIDASE-RXN (L-gulonolactone oxidase; GLO; L-gulono-1,4-lactone:oxygen 3-oxidoreductase; L-gulono-gamma-lactone: O2 oxidoreductase; L-gulono-gamma-lactone:oxidoreductase): dioxygen + L-gulono-1,4-lactone => L-xylo-hex-3-ulono-1,4-lactone + hydrogen peroxide
- Rhea 12352: L-gulono-1,4-lactone + O2 = L-xylo-hex-3-ulonolactone + H2O2
- ModelSEED rxn20008 (GLO; L-GULONOLACTONE-OXIDASE-RXN.c; L-gulono-1,4-lactone:oxygen 3-oxidoreductase; L-gulono-gamma-lactone oxidase; L-gulono-gamma-lactone: O2 oxidoreductase; L-gulono-gamma-lactone:oxidoreductase; L-gulonolactone oxidase): O2 + L-Gulonolactone = H2O2 + L-xylo-hex-3-ulono-1,4-lactone
- ModelSEED rxn20009 (GLO; L-GULONOLACTONE-OXIDASE-RXN.r; L-gulono-1,4-lactone:oxygen 3-oxidoreductase; L-gulono-gamma-lactone oxidase; L-gulono-gamma-lactone: O2 oxidoreductase; L-gulono-gamma-lactone:oxidoreductase; L-gulonolactone oxidase): O2 + L-Gulonolactone = H2O2 + L-xylo-hex-3-ulono-1,4-lactone
